RHEA:62132: a 2'-deoxyribonucleoside 5'-phosphate + dTTP = a 2'-deoxyribonucleoside 5'-diphosphate + dTDP

Left side:
- a 2'-deoxyribonucleoside 5'-phosphate [2'-deoxynucleoside 5'-monophosphate(2−)]: CHEBI:65317; formula C5H8O6PR, charge -2; SMILES *[C@H]1C[C@H](O)[C@@H](COP(=O)([O-])[O-])O1
- dTTP [dTTP(4−)]: CHEBI:37568; formula C10H13N2O14P3, charge -4; SMILES Cc1cn([C@H]2C[C@H](O)[C@@H](COP(=O)([O-])OP(=O)([O-])OP(=O)([O-])[O-])O2)c(=O)[nH]c1=O
Right side:
- a 2'-deoxyribonucleoside 5'-diphosphate [2'-deoxyribonucleoside 5'-diphosphate(3−)]: CHEBI:73316; formula C5H8O9P2R, charge -3; SMILES *[C@H]1C[C@H](O)[C@@H](COP(=O)([O-])OP(=O)([O-])[O-])O1
- dTDP [dTDP(3−)]: CHEBI:58369; formula C10H13N2O11P2, charge -3; SMILES Cc1cn([C@H]2C[C@H](O)[C@@H](COP(=O)([O-])OP(=O)([O-])[O-])O2)c(=O)[nH]c1=O
Reaction SMILES (left to right): *[C@H]1C[C@H](O)[C@@H](COP(=O)([O-])[O-])O1.CC1=CN([C@H]2C[C@H](O)[C@@H](COP(=O)([O-])OP(=O)([O-])OP(=O)([O-])[O-])O2)C(=O)NC1=O>>*[C@H]1C[C@H](O)[C@@H](COP(=O)([O-])OP(=O)([O-])[O-])O1.CC1=CN([C@H]2C[C@H](O)[C@@H](COP(=O)([O-])OP(=O)([O-])[O-])O2)C(=O)NC1=O
Status: approved, chemically balanced.
Gene Ontology function: GO:0106368 deoxynucleoside phosphate kinase activity, dTTP as phosphate donor
General form of 2 reaction(s):
- dTTP + dGMP = dGDP + dTDP (RHEA:62152)
- dTTP + dTMP = 2 dTDP (RHEA:62156)
